Lipid IV(A) biosynthesis in Legionella pneumophila subsp. pneumophila (strain Philadelphia 1 / ATCC 33152 / DSM 7513)

Class: Glycolipid biosynthesis

Sub-pathway: lipid IV(A) from (3R)-3-hydroxytetradecanoyl-[acyl-carrier-protein] and UDP-N-acetyl-alpha-D-glucosamine
Step 2 of 6: UDP-3-O-acyl-N-acetylglucosamine deacetylase, gene lpxC (lpg2608), UniProt Q5ZSB1, EC 3.5.1.108
  a UDP-3-O-[(3R)-3-hydroxyacyl]-N-acetyl-alpha-D-glucosamine + H2O = a UDP-3-O-[(3R)-3-hydroxyacyl]-alpha-D-glucosamine + acetate [RHEA:67816]
  Cofactors: Zn(2+)
  Function: Catalyzes the hydrolysis of UDP-3-O-myristoyl-N-acetylglucosamine to form UDP-3-O-myristoylglucosamine and acetate, the committed step in lipid A biosynthesis.
  Evidence for the pathway: by sequence model
Step 6 of 6: Tetraacyldisaccharide 4'-kinase, gene lpxK (lpg1818), UniProt Q5ZUI0, EC 2.7.1.130
  a lipid A disaccharide + ATP = a lipid IVA + ADP + H(+) [RHEA:67840]
  Function: Transfers the gamma-phosphate of ATP to the 4'-position of a tetraacyldisaccharide 1-phosphate intermediate (termed DS-1-P) to form tetraacyldisaccharide 1,4'-bis-phosphate (lipid IVA).
  Evidence for the pathway: by sequence model
